N-(1-(2,3-dihydro(1,4)dioxin-5-yl)piperidi-4-yl)indan-2-ylamine
Rattus norvegicus, Comparative Toxicogenomics Database, MeSH C478959

N-(1-(2,3-dihydro(1,4)dioxin-5-yl)piperidi-4-yl)indan-2-ylamine binds to protein:
- Htr1b (PMID 11888550)
